L-arginine degradation via ADI pathway in Staphylothermus marinus (strain ATCC 43588 / DSM 3639 / JCM 9404 / F1)

Class: Amino-acid degradation

Sub-pathway: carbamoyl phosphate from L-arginine
Step 2 of 2: Ornithine carbamoyltransferase, gene arcB (Smar_0224), UniProt A3DL27, EC 2.1.3.3
  carbamoyl phosphate + L-ornithine = L-citrulline + phosphate + H(+) [RHEA:19513]
  Location: Cytoplasm
  Evidence for the pathway: by sequence model
